Relations of Homo sapiens MEF2AP1 in Comparative Toxicogenomics Database, through Pathway Commons

MEF2AP1 is affected by cadmium dichloride [PMID 26472689].